Organism: Homo sapiens
Source: CORUM
Purification: affinity chromatography technology
Reference: PMID 10198638

Subunits (16):
- CCNC (cyclin C): Cyclin-C
- MED1 (mediator complex subunit 1): Mediator of RNA polymerase II transcription subunit 1
- MED10 (mediator complex subunit 10): Mediator of RNA polymerase II transcription subunit 10
- MED12 (mediator complex subunit 12): Mediator of RNA polymerase II transcription subunit 12
- MED13 (mediator complex subunit 13): Mediator of RNA polymerase II transcription subunit 13
- MED14 (mediator complex subunit 14): Mediator of RNA polymerase II transcription subunit 14
- MED16 (mediator complex subunit 16): Mediator of RNA polymerase II transcription subunit 16
- MED17 (mediator complex subunit 17): Mediator of RNA polymerase II transcription subunit 17
- MED21 (mediator complex subunit 21): Mediator of RNA polymerase II transcription subunit 21
- MED24 (mediator complex subunit 24): Mediator of RNA polymerase II transcription subunit 24
- MED27 (mediator complex subunit 27): Mediator of RNA polymerase II transcription subunit 27
- MED31 (mediator complex subunit 31): Mediator of RNA polymerase II transcription subunit 31
- MED4 (mediator complex subunit 4): Mediator of RNA polymerase II transcription subunit 4
- MED6 (mediator complex subunit 6): Mediator of RNA polymerase II transcription subunit 6
- THRA (thyroid hormone receptor alpha): Thyroid hormone receptor alpha
- THRAP3 (thyroid hormone receptor associated protein 3): Thyroid hormone receptor-associated protein 3

Complex: TRAP complex
The human thyroid hormone receptor-associated protein (TRAP) complex is a coactivator for nuclear receptors. Several identical subunits appear in protein complexes like DRIP/ARC, CRSP, NAT, PC2, SMCC and Mediator, indicating that unique classes of transcription activators may share common sets or subsets of cofactors. Two, up to now uncharacterized members of the complex have been additionally isolated: TRAP97 and TRAP93.
Synonyms: thyroid hormone receptor-associated protein complex
Functions: nucleus; regulation of DNA-templated transcription; hormone-mediated signaling pathway; signaling; regulation of DNA-binding transcription factor activity; regulation of RNA biosynthetic process
